# energy-converting hydrogenase B subunit B
KEGG ortholog K14111
Symbol: ehbB

## Functional classification
* KEGG Orthology (KO) > Not Included in Pathway or Brite > Unclassified: metabolism > Energy metabolism

## Cross-references
* COG: COG2212

## References
* Thauer RK et al. Methanogenic archaea: ecologically relevant differences in energy conservation. Nat Rev Microbiol 6:579-91 (2008) doi:10.1038/nrmicro1931
* Tersteegen A and Hedderich R. Methanobacterium thermoautotrophicum encodes two multisubunit membrane-bound [NiFe] hydrogenases. Transcription of the operons and sequence analysis of the deduced proteins. Eur J Biochem 264:930-43 (1999) doi:10.1046/j.1432-1327.1999.00692.x
* Anderson I et al. Genomic characterization of methanomicrobiales reveals three classes of methanogens. PLoS One 4:e5797 (2009) doi:10.1371/journal.pone.0005797
